# Plin2, perilipin 2 (Rattus norvegicus)

Lipid-related gene in the LIPID MAPS Proteome Database (LMP013153). Gene ID 298199. UniProt Q5U2U5.

Synonyms: Adfp; Adrp;
Alternate names: perilipin-2; adipose differentiation related protein;
Map Location: 5q32
Summary: intrinsic lipid storage droplet protein; involved in transfer of lipid between lipofibroblasts and alveolar type II epithelial cells [RGD, Feb 2006]
Similarity: Belongs to the perilipin family
Reactome pathways: Fatty acid, triacylglycerol, and ketone body metabolism; Metabolism; Metabolism of lipids and lipoproteins; PPARA activates gene expression; Regulation of lipid metabolism by Peroxisome proliferator-activated receptor alpha (PPARalpha)
GO process: lipid storage (TAS); long-chain fatty acid transport (IEA); response to drug (IEP); response to organic cyclic compound (IEP)
GO component: cytosol (IEA); lipid particle (IDA); nucleus (IEA); plasma membrane (IEA)
Domains: Perilipin